# Cg0454 regulon

Organism: Corynebacterium amycolatum SK46
Source: RegPrecise 3
Regulator type: Transcription factor
Regulation mode: repressor
Size: 2 genes in 1 operons
Method: comparative genomics reconstruction; positions are relative to the first gene's start codon

Regulated operons:
- cg0454-cg0455. Sites: TTGCACTCGGTGTAA at -17 (score 5.6); TTGCACCTCGTGCAT at 0 (score 4.1). Genes: cg0454 (CORAM0001_0459): Predicted drug resistance transcriptional regulator, TetR family; cg0455 (CORAM0001_0458): Predicted multidrug:H+ antiporter.

Biological process: Multidrug resistance
Regulator family: TetR
Regulator locus tag: CORAM0001_0459
Regulog: Cg0454 - Corynebacteriaceae
